EC 1.13.11.20: cysteine dioxygenase (BRENDA) (part 4 of 5)
Reaction: L-cysteine + O2 = 3-sulfinoalanine

Function (continued):
- physiological function (CDO1 gene is expressed in both the mold and yeast morphotypes and both morphotypes show significant CDO activity. Intracellular cysteine levels are significantly higher in the mold form of two Panamanian strains, 184AS and 186AS, equal in both mold and yeast in the class 1 Downs strain and significantly higher in yeast of the more pathogenic class 2 G217B strain); Histoplasma capsulatum [Adams 2020]
- physiological function (PCO dioxygenase activity produces Cys-sulfinic acid at the N-terminus of ERF-VII peptide, which then undergoes efficient arginylation by arginyl transferase ATE1); Arabidopsis thaliana [White 2017]
- physiological function (cysteine dioxygenase (CDO) helps regulate Cys levels through converting Cys to Cys sulfinic acid. The enzyme activity is in part modulated by the formation of a Cys93-Tyr157 crosslink that increases its catalytic efficiency over 10fold, mechanism, overview. The crosslink enhances activity by positioning the Tyr157 hydroxyl to enable proper Cys binding, proper oxygen binding, and optimal chemistry); Rattus norvegicus [Driggers 2016]
- physiological function (cysteine dioxygenase is a key enzyme involved in the homeostatic regulation of cysteine level and in production of important oxidized metabolites of cysteine such as pyruvate, sulphite, sulphate, hypotaurine, and taurine in all eukaryotic cells, CDO is crucial for oxidation of cysteine to cysteine sulphinic acid and therefore for sulphite production and secretion); Mammalia [Kasperova 2013]
- physiological function (cysteine dioxygenase is a mononuclear nonheme iron(II)-dependent enzyme critical for maintaining appropriate cysteine and taurine levels in eukaryotic systems); Mus musculus [Blaesi 2013]
- physiological function (cysteine dioxygenase is a non-heme mononuclear iron enzyme that catalyzes the O2-dependent oxidation of L-cysteine to produce cysteine sulfinic acid); Mus musculus [Crawford 2011]
- physiological function (cysteine metabolism); Homo sapiens [de Visser 2009]
- physiological function (hepatic cytosolic fraction cysteine dioxygenase activity is not responsible for the S-oxidation of the substituted cysteine, S-carboxymethyl-L-cysteine); Homo sapiens [Steventon 2018]
- physiological function (importance of CdoA for the metabolism of the sulfur compounds 3,3'-thiodipropionic acid and 3,3'-dithiodipropionic acid by further converting their degradation product, 3-mercaptopropionate); Cupriavidus necator [Wenning 2015]
- physiological function (in Histoplasma capsulatum, the enzyme is a key factor in the transition from the mycelial to yeast phase. CDO is crucial for oxidation of cysteine to cysteine sulfinic acid and therefore for sulfite production and secretion); Histoplasma capsulatum [Kasperova 2013]
- physiological function (in the ferrous form, CDO catalyzes irreversibly the conversion of cysteine to cysteine sulfinate, incorporating both atoms of dioxygen into the product. Cysteine sulfinate is an intermediate of several pathways related to pyruvate and sulfurated metabolites, such as sulfate, taurine, and hypotaurine. The CDO performance increases in response to high cysteine levels,either through the formation of a C93-Y157 crosslink, or a diminished degradation by the ubiquitin-proteasome system); Rattus norvegicus [Pietra 2017]
- physiological function (mammalian cysteine dioxygenase is a non-heme iron protein, in its ferrous form [Fe(II)-CDO] it catalyzes the conversion of cysteine to cysteine sulfinic acid by incorporating both oxygen atoms of molecular oxygen to form the product); Homo sapiens [Driggers 2013]
- physiological function (the enzyme is involved in the metabolism of L-cysteine in the body); Homo sapiens [Sallmann 2015]
- physiological function (the monoprotonated ES complexes with 3-mercaptopropionic acid and cysteine have different pKs. At higher pH, kcat decreases sigmoidally with a similar pK regardless of substrate. Loss of reactivity at high pH is attributed to deprotonation of tyrosine 159 and its influence on dioxygen binding. A mechanism model shows deprotonation of tyrosine 159 both blocks oxygen binding and concomitantly promotes cystine formation); Pseudomonas aeruginosa [Fellner 2016]
- physiological function (transcription factor NRF2, i.e. nuclear factor-erythroid 2 p45-related factor two, promotes the accumulation of intracellular cysteine and engages the cysteine homeostatic control mechanism mediated by cysteine dioxygenase 1); Homo sapiens, Mus musculus [Kang 2019]

Expression:
- CDO1 gene is expressed in both the mold and yeast morphotypes and both morphotypes show significant CDO activity; Histoplasma capsulatum [Adams 2020]
- low expression under standard growth conditions; Pseudomonas aeruginosa [Tchesnokov 2015]
- down-regulated (CDO1 is preferentially silenced by promoter methylation in human non-small cell lung cancers harboring mutations in KEAP1); Homo sapiens [Kang 2019]

Localisation:
- cytoplasm; Rattus norvegicus [Stipanuk 2009]
- cytosol; Rattus norvegicus, Histoplasma capsulatum, Homo sapiens [Yamaguchi 1987, Kumar 1983, Steventon 2018]
- soluble; Rattus norvegicus [Bagley 1995b]

Source tissue:
- distribution is found to be centrilobular and does not alter when the enzyme is induced with cysteine or methionine; Rattus norvegicus [Parsons 1998]
- in Bacillus and Streptomyces spp. CDO is expressed in the vegetative state, and an increase in its activity is detected after the initiation of conidia production; Bacillus sp. (in: Bacteria) [Kasperova 2013]
- no activity in mycelium; Histoplasma capsulatum [Kumar 1983]
- no enzyme message observed in the spleen, heart or skeletal muscle; Mus musculus [Hirschberger 2001]
- adipocyte; Rattus norvegicus [Stipanuk 2009]
- adipose tissue; Rattus norvegicus [Ueki 2009, Stipanuk 2009]
- brain; Homo sapiens, Rattus norvegicus [Wilkinson 2002, Stipanuk 2004b, Pietra 2017]
- brain (barely detectable levels); Mus musculus [Hirschberger 2001]
- brain (lower level than in liver); Rattus norvegicus [Stipanuk 2004a]
- brain (neuron, including the pyramidal cells of the hippocampus and the Purkinje cells of the cerebellum, the regional localization varies, with high levels of expression in the hippocampus, the dentate gyrus, the outer cortices of the brain, and the substantia nigra); Rattus norvegicus [Parsons 2001]
- colonic cancer cell; Homo sapiens [Puerta 2019]
- epididymis (androgen-dependent CDO expression is highest in the caput epididymidis); Mus musculus [Asano 2018]
- epithelium; Mus musculus [Zhao 2019]
- Hep-G2 cell (hepatoblastoma cells, enzyme expression is up-regulated under hypertonic conditions); Homo sapiens [Satsu 2003]
- hepatocyte; Rattus norvegicus [Stipanuk 2009]
- hepatocyte (primary cell culture); Rattus norvegicus [Cresenzi 2003]
- hepatocyte (primary cell culture, high enzyme activity in cysteine rich medium); Rattus norvegicus [Stipanuk 2004a]
- intestinal epithelium (CDO is found specifically in the mucus-secreting goblet cells); Rattus norvegicus [Stipanuk 2009]
- keratinocyte; Mammalia [Kasperova 2013]
- kidney; Rattus norvegicus [Pietra 2017]
- kidney (easily detectable levels); Mus musculus [Hirschberger 2001]
- kidney (lower level than in liver); Rattus norvegicus [Stipanuk 2004a]
- liver; Rattus norvegicus, Homo sapiens [Hosokawa 1990, Yamaguchi 1987, Lombardini 1969, Kohashi 1978, Sakakibara 1976, Sakakibara 1973, Yamaguchi 1978, Bagley 1994, McCann 1994, Bagley 1995a, Bagley 1995b, Parsons 1998, Kwon 2001, Wilkinson 2002, Stipanuk 2004a, Stipanuk 2004b, Satsu 2003, Cresenzi 2003, Chai 2006, Ueki 2009, Stipanuk 2009, Steventon 2018]
- liver (cDNA); Rattus norvegicus [Simmons 2006b]
- liver (highest level of mRNA detected); Mus musculus [Hirschberger 2001]
- liver (lack of methionine sulfoxide reductase MsrA in liver of MsrA -/- mice leads to a significant drop in the cellular level of thiol groups and lowers the level of cysteine dioxygenase expression. Following selenium deficient diet applied to decrease the expression levels of selenoproteins like MsrB, the latter effect is maintained while the basal levels of thiol decreased in both wild-type strains and strains deficient for methionine dioxygenase); Mus musculus [Oien 2007]
- liver (mainly); Rattus norvegicus [Pietra 2017]
- lung; Rattus norvegicus [Stipanuk 2004b, Pietra 2017]
- lung (alveolar epithelial cells, no enzyme detected in smooth muscle cells lining the alveoli or in blood vessels within the surrounding tissue); Homo sapiens [Millard 2003]
- lung (easily detectable levels); Mus musculus [Hirschberger 2001]
- lung (lower level than in liver); Rattus norvegicus [Stipanuk 2004a]
- mammary gland; Mus musculus [Zhao 2019]
- mammary gland (intense staining for CDO in ductal cells of pregnant rats but not in other mammary epithelial cells or in ductal cells of non-pregnant rats); Rattus norvegicus [Stipanuk 2009]
- mycelium (in Streptomyces spp. CDO is expressed in the vegetative state, and an increase in its activity is detected after the initiation of conidia production); Streptomyces sp. [Kasperova 2013]
- pancreas (exocrine cell, but not in islet endocrine cells); Rattus norvegicus [Stipanuk 2009]
- skin; Mammalia [Kasperova 2013]
- small intestine (detectable levels); Mus musculus [Hirschberger 2001]
- testis (barely detectable levels); Mus musculus [Hirschberger 2001]
- U2-OS cell; Homo sapiens [Puerta 2019]

Post-translational modification:
- Cys93-Sgamma is covalently bound to Tyr157-Cepsilon2 forming a cysteinyl-tyronsine linkage.; Rattus norvegicus [Simmons 2006a]
- a unique post-translational modification of human CDO consisting of a cross-link between cysteine 93 and tyrosine 157 (Cys-Tyr), which increases catalytic efficiency in a substrate-dependent manner; Homo sapiens [Arjune 2015]
- residues C93-Y157 crosslink as a result of a posttranslational modification; Rattus norvegicus [Tchesnokov 2016]
- the enzyme activity is in part modulated by the formation of a Cys93-Tyr157 crosslink that increases its catalytic efficiency over 10fold, mechanism, overview. The crosslink enhances activity by positioning the Tyr157 hydroxyl to enable proper Cys binding, proper oxygen binding, and optimal chemistry; Rattus norvegicus [Driggers 2016]
- the residues Tyr-157 and Cys-93 appear to be covalently linked between Tyr-157 CE and Cys-93 SG, because these two atoms lie within 2.2 A; Mus musculus [McCoy 2006]
- two posttranslational modifications adjacent to the catalytic iron center: a thioether cross-link between Cys93 and Tyr157 and extra electron density at Cys164 which is variously explained as cystine or cysteine sulfinic acid; Rattus norvegicus [Kleffmann 2009]
- no modification (no posttranslational modification observed); Pseudomonas aeruginosa [Tchesnokov 2015]

Variants:
- C93A and Y157F unliganded active site structures comparison; Rattus norvegicus [Driggers 2016]
- CDO-CSD fusion protein, cysteine dioxygenase and cysteine sulfinate decarboxylase; Cyprinus carpio [Honjoh 2009]
- a selenomethionine-substituted cysteine dioxygenase is produced; Rattus norvegicus [Simmons 2006a]
- enzyme contains a posttranslationally generated Cys93-Tyr157 crosslinked cofactor. Incorporating unnatural tyrosines in place of Tyr157 via a genetic method gives catalytically active variants with a thioether bond between Cys93 and the halogen-substituted Tyr157. Crystal structures and data of both wild-type and engineered CDO variants in the purely uncrosslinked form and with a mature cofactor indicate that the enzyme can catalyze oxidative C-F or C-Cl bond cleavage, resulting in a substantial conformational change of both Cys93 and Tyr157 during cofactor assembly; Homo sapiens [Li 2018]
- expression of purely uncross-linked human CDO due to site-specific incorporation of 3,5-difluoro-L-tyrosine Cys-Tyr at the cross-linking site through a genetic code expansion strategy; Homo sapiens [Li 2019]
- recombinant cysteine dioxygenase protein with a thioredoxin sequence and 6 x His tagged, after purification the 6x His tag and the thioredoxin sequence are removed using factor Xa.; Rattus norvegicus [Simmons 2006b]
- C164A (mutation of C164 shows a about 20% abatement of enzymatic activity); Homo sapiens [Ye 2007]
- C164A (mutations of nonessential residues has little effect); Rattus norvegicus [Stipanuk 2009]
- C164S (mutation of C164 shows a about 20% abatement of enzymatic activity); Homo sapiens [Ye 2007]
- C93A (C93 mutation reduces activity to 50%, zinc content of about 45%, specific activity of Cys-93 mutants is proportional to the measured iron content.); Homo sapiens [Ye 2007]
- C93A (site-directed mutagenesis, CDO activity of the C93A variant increases with a much lower rate of iron supplementation and consequently a much higher concentration is required to approximate saturation, it has a 18fold higher Kd value); Homo sapiens [Arjune 2015]
- C93A (site-directed mutagenesis, mutation of the active site residue, no crosslink formation resulting in reduced activity compared to the wild-type enzyme. The mutant variant structure has a new chloride ion coordinating the active site iron. Cys binding is also different from wild-type CDO, and no Cys-persulfenate forms in the C93A active site at pH 6.2 or pH 8.0); Rattus norvegicus [Driggers 2016]
- C93E (mutation to the corresponding residue of cupin to reestablish the common 3-His/1-Glu metal ligand of the cupin superfamily. Mutant shows dioxygen consumption, which, is not coupled with L-cysteine oxidation. Substrate analogues (D-cysteine, cysteamine, and 3-mercaptopropionate) show variable coordinations to the iron center, but are not viable substrates for the variant); Rattus norvegicus [Forbes 2020]
- C93G (site-directed mutagenesis); Rattus norvegicus [Tchesnokov 2016]
- C93G (site-directed mutagenesis, structure comparison to the wild-type enzyme); Rattus norvegicus [Davies 2014]
- C93S (C93 mutation reduces activity to 50%, zinc content of about 45%, specific activity of Cys-93 mutants is proportional to the measured iron content.); Homo sapiens [Ye 2007]
- C93S (mutant can not be converted to the mature form due to the loss of the cysteine residue involved in thioether crosslink formation); Rattus norvegicus [Stipanuk 2009]
- G95C (variant is able to form a cysteine-tyrosine crosslink homologous to that found in mammalian cysteine dioxygenases. Activity of this variant is severely impaired); Pseudomonas aeruginosa [Fellner 2016]
- H86A (expression of either the wild-type or a catalytically inactivated mutant H86A in HepG2/C3A cells which do not express endogenous cysteine dioxygenase protein and culture in different concentrations of extracellular cysteine. Wild-type enzyme, but not mutant H86A, is capable of reducing intracellular cysteine levels in cells incubated in physiologically relevant concentrations of cysteine. Wild-type enzyme also decreases the glutathione pool and potentiates the toxicity of CdCl2); Rattus norvegicus [Dominy 2007]
- H86A (inactive mutant, leading to loss of the His that serves as a metal ligand in the active site does not form any crosslink); Rattus norvegicus [Stipanuk 2009]
- R60A (mutant forms with low activity, which has a markedly decreased affinity for cysteine, probably due to the loss of the hydrogen bonding partner for the carboxylate of the substrate, forms the crosslink more slowly); Rattus norvegicus [Stipanuk 2009]
- R60A (similar results as R60Q, R60 mutation reduces activity to 30%); Homo sapiens [Ye 2007]
- R60Q (R60 mutation reduces activity to 30%); Homo sapiens [Ye 2007]
- S153A (mutations of nonessential residues has little effect); Rattus norvegicus [Stipanuk 2009]
- Y157F (in the gel-filtration chromatography Y157F shows an additional peak with an estimated molecular weight equivalent to a cysteine dioxygenase dimer. The results for monomer and dimer are similar. Activity reduced to 5% of the wild type activity. Zinc content of about 45%); Homo sapiens [Ye 2007]
- Y157F (site-directed mutagenesis, mutation of the active site residue, no crosslink formation resulting in reduced activity compared to the wild-type enzyme. The mutant variant structure has a new chloride ion coordinating the active site iron. Cys binding is also different from wild-type CDO, and no Cys-persulfenate forms in the Y157F active site at pH 6.2 or pH 8.0); Rattus norvegicus [Driggers 2016]

Subunits:
- 1 * 30680, calculated from sequence; Arabidopsis thaliana [White 2017]
- 1 * 36510, calculated from sequence; Arabidopsis thaliana [White 2017]
- liver enzyme is composed of 2 distinct proteins: 1. protein-B, tightly bound iron as prosthetic group, 2. protein A, modifier or activating protein; Rattus norvegicus [Sakakibara 1973]
- two bands detected, SDS-PAGE, MW: 28000 Da, 26500 Da; Cyprinus carpio [Honjoh 2009]
- x * 22500, calculated; Rattus norvegicus [Dominy 2007]
- x * 22580, sequence calculation; Cupriavidus necator [Wenning 2015]
- x * 22696, calculated from sequence, x * 23000, SDS-PAGE; Azotobacter vinelandii [Pierce 2015]
- x * 23746, calculated from sequence; Pseudomonas aeruginosa [Tchesnokov 2015]
- x * 24700, SDS-PAGE, x * 23800, calculated from sequence; Histoplasma capsulatum [Adams 2020]
- dimer (2 * 22580, calculated from sequence); Cupriavidus necator [Wenning 2015]
- monomer (1 * 10500, SDS-PAGE); Histoplasma capsulatum [Kumar 1983]
- monomer (1 * 22500, SDS-PAGE); Rattus norvegicus [Yamaguchi 1987, Yamaguchi 1978]
- monomer (1 * 23000, SDS-PAGE); Rattus norvegicus [Stipanuk 2009]
- monomer (1 * 25700, native and SDS-PAGE); Rattus norvegicus [Stipanuk 2004b]
- trimer (3 * 22390, sequence calculation); Cupriavidus necator [Wenning 2015]

Molecular weight:
- no 68000 Da species detected as reported in different publications; Rattus norvegicus [Stipanuk 2004b]
- 10500 Da (gel filtration, SDS-PAGE, the estimate of molecular weight may be inaccurate because it is based on use of the iodinated protein and the assumption that iodination does not affect molecular weight); Histoplasma capsulatum [Kumar 1983]
- 22500 Da (1 * 22500, SDS-PAGE); Rattus norvegicus [Yamaguchi 1978]
- 22500 Da (SDS-PAGE, gel filtration); Rattus norvegicus [Yamaguchi 1987]
- 22500 Da (x * 22500, calculated); Rattus norvegicus [Dominy 2007]
- 23000 Da (SDS-PAGE); Rattus norvegicus, Trichophyton mentagrophytes [Stipanuk 2009, Kasperova 2011]
- 23000 Da (gel filtration); Rattus norvegicus [Yamaguchi 1978]
- 23030 Da (MALDI-MS); Rattus norvegicus [Simmons 2006b]
- 23030 Da (calculated from sequence of cDNA); Rattus norvegicus [Hosokawa 1990]
- 23030 Da (theoretical value, calculated from the primary sequence); Rattus norvegicus [Simmons 2006b]
- 23060 Da (MALDI-TOF mass spectrometry); Trichophyton mentagrophytes [Kasperova 2011]
- 23500 Da (calculated from sequence); Cyprinus carpio [Honjoh 2009]
- 23500 Da (detected by antibody for the enzyme); Rattus norvegicus [Kwon 2001]
- 23500 Da (mass spectrometry, native protein); Rattus norvegicus [Stipanuk 2004b]
- 23830 Da (calculated from deduced amino acid sequence, His-tag fusion protein); Rattus norvegicus [Stipanuk 2004b]
- 24950 Da (mass spectrometry, thrombin cleaved enzyme); Rattus norvegicus [Chai 2005]
- 25000 Da (SDS-PAGE, native protein); Rattus norvegicus [Stipanuk 2004b]
- 25700 Da (SDS-PAGE, His-tag fusion protein); Rattus norvegicus [Stipanuk 2004b]
- 26800 Da (His-tag fusion protein); Rattus norvegicus [Chai 2005]
- 30681 Da (LC-MS); Arabidopsis thaliana [White 2017]
- 36513 Da (LC-MS); Arabidopsis thaliana [White 2017]
- 46800 Da (gel filtration); Cupriavidus necator [Wenning 2015]
- 63900 Da (recombinant His-tagged enzyme CdoB, gel filtration); Cupriavidus necator [Wenning 2015]
- 68000 Da (detection in liver whole homogenate, immunoabsorption of anti-enzyme antibodies); Rattus norvegicus [Parsons 1998]
- 70000 Da (detected by antibody for the enzyme); Homo sapiens [Wilkinson 2002]

References:
[Hosokawa 1990] Hosokawa, Y.; Matsumoto, A.; Oka, J.; Itakura, H.; Yamaguchi, K. Isolation and characterization of a cDNA for rat liver cysteine dioxygenase (1990), Biochem. Biophys. Res. Commun., 168, 473-478.
[Yamaguchi 1987] Yamaguchi, K.; Hosokawa, Y. Cysteine dioxygenase (1987), Methods Enzymol., 143, 395-403.
[Kumar 1983] Kumar, V.; Maresca, B.; Sacco, M.; Goewert, R.; Kobayashi, G.S.; Medoff, G. Purification and characterization of a cysteine dioxygenase from the yeast phase of Histoplasma capsulatum (1983), Biochemistry, 22, 762-768.
[Lombardini 1969] Lombardini, J.B.; Singer, T.P.; Boyer, P.D. Cystein oxygenase. II. Studies on the mechanism of the reaction with 18oxygen (1969), J. Biol. Chem., 244, 1172-1175.
[Kohashi 1978] Kohashi, N.; Yamaguchi, K.; Hosokawa, Y.; Kori, Y.; Fujii, O.; Ueda, I. Dietary control of cysteine dioxygenase in rat liver (1978), J. Biochem., 84, 159-168.
[Sakakibara 1976] Sakakibara, S.; Yamaguchi, K.; Hosokawa, Y.; Kohashi, N.; Ueda, I.; Sakamoto, Y. Purification and some properties of rat liver cysteine oxidase (cysteine dioxygenase) (1976), Biochim. Biophys. Acta, 422, 273-279.
[Sakakibara 1973] Sakakibara, S.; Yamaguchi, K.; Ueda, I. Two components of cysteine oxidase in rat liver (1973), Biochem. Biophys. Res. Commun., 52, 1093-1099.
[Yamaguchi 1978] Yamaguchi, K.; Hosokawa, Y.; Kohashi, N.; Kori, Y.; Sakakibara, S.; Ueda, I. Rat liver cysteine dioxygenase (cysteine oxidase). Further purification, characterization, and analysis of the activation and inactivation (1978), J. Biochem., 83, 479-491.
[Bagley 1994] Bagley, P.J.; Stipanuk, M.H. The activities of rat hepatic cysteine dioxygenase and cysteinesulfinate decarboxylase are regulated in a reciprocal manner in response to dietary casein level (1994), J. Nutr., 124, 2410-2421.
[McCann 1994] McCann, K.P.; Akbari, M.T.; Williams, A.C.; Ramsden, D.B. Human cysteine dioxygenase type I: primary structure derived from base sequencing of cDNA (1994), Biochim. Biophys. Acta, 1209, 107-110.
[Bagley 1995a] Bagley, P.J.; Stipanuk, M.H. Rats fed a low protein diet supplemented with sulfur amino acids have increased cysteine dioxygenase activity and increased taurine production in hepatocytes (1995), J. Nutr., 125, 933-940.
[Bagley 1995b] Bagley, P.J.; Hirschberger, L.L.; Stipanuk, M.H. Evaluation and modification of an assay procedure for cysteine dioxygenase activity: high-performance liquid chromatography method for measurement of cysteine sulfinate and demonstration of physiological relevance of cysteine dioxygenase activity in cysteine catabolism (1995), Anal. Biochem., 227, 40-48.
[Parsons 1998] Parsons, R.B.; Ramsden, D.B.; Waring, R.H.; Barber, P.C.; Williams, A.C. Hepatic localization of rat cysteine dioxygenase (1998), J. Hepatol., 29, 595-602.
[Kwon 2001] Kwon, Y.H.; Stipanuk, M.H. Cysteine regulates expression of cysteine dioxygenase and gamma-glutamylcysteine synthetase in cultured rat hepatocytes (2001), Am. J. Physiol. Endocrinol. Metab., 280, E804-815.
[Parsons 2001] Parsons, R.B.; Waring, R.H.; Williams, A.C.; Ramsden, D.B. Cysteine dioxygenase: regional localization of protein and mRNA in rat brain (2001), J. Neurosci. Res., 65, 78-84.
[Hirschberger 2001] Hirschberger, L.L.; Daval, S.; Stover, P.J.; Stipanuk, M.H. Murine cysteine dioxygenase gene: structural organization, tissue-specific expression and promoter identification (2001), Gene, 277, 153-161.
[Wilkinson 2002] Wilkinson, L.J.; Waring, R.H. Cysteine dioxygenase: modulation of expression in human cell lines by cytokines and control of sulphate production (2002), Toxicol. In Vitro, 16, 481-483.
[Stipanuk 2004a] Stipanuk, M.H.; Hirschberger, L.L.; Londono, M.P.; Cresenzi, C.L.; Yu, A.F. The ubiquitin-proteasome system is responsible for cysteine-responsive regulation of cysteine dioxygenase concentration in liver (2004), Am. J. Physiol., 286, E439-448.
[Stipanuk 2004b] Stipanuk, M.H.; Londono, M.; Hirschberger, L.L.; Hickey, C.; Thiel, D.J.; Wang, L. Evidence for expression of a single distinct form of mammalian cysteine dioxygenase (2004), Amino Acids, 26, 99-106.
[Satsu 2003] Satsu, H.; Terasawa, E.; Hosokawa, Y.; Shimizu, M. Functional characterization and regulation of the taurine transporter and cysteine dioxygenase in human hepatoblastoma HepG2 cells (2003), Biochem. J., 375, 441-447.
[Chai 2005] Chai, S.C.; Jerkins, A.A.; Banik, J.J.; Shalev, I.; Pinkham, J.L.; Uden, P.C.; Maroney, M.J. Heterologous expression, purification, and characterization of recombinant rat cysteine dioxygenase (2005), J. Biol. Chem., 280, 9865-9869.
[Cresenzi 2003] Cresenzi, C.L.; Lee, J.I.; Stipanuk, M.H. Cysteine is the metabolic signal responsible for dietary regulation of hepatic cysteine dioxygenase and glutamate cysteine ligase in intact rats (2003), J. Nutr., 133, 2697-2702.
[Millard 2003] Millard, J.; Parsons, R.B.; Waring, R.H.; Williams, A.C.; Ramsden, D.B. Expression of cysteine dioxygenase (EC 1.13.11.20) and sulfite oxidase in the human lung: a potential role for sulfate production in the protection from airborne xenobiotica (2003), Mol. Pathol., 56, 270-274.
[Chai 2006] Chai, S.C.; Bruyere, J.R.; Maroney, M.J. Probes of the catalytic site of cysteine dioxygenase (2006), J. Biol. Chem., 281, 15774-15779.
[Simmons 2006a] Simmons, C.R.; Liu, Q.; Huang, Q.; Hao, Q.; Begley, T.P.; Karplus, P.A.; Stipanuk, M.H. Crystal structure of mammalian cysteine dioxygenase. A novel mononuclear iron center for cysteine thiol oxidation (2006), J. Biol. Chem., 281, 18723-18733.
[Ye 2007] Ye, S.; Wu, X.; Wei, L.; Tang, D.; Sun, P.; Bartlam, M.; Rao, Z. An insight into the mechanism of human cysteine dioxygenase. Key roles of the thioether-bonded tyrosine-cysteine cofactor (2007), J. Biol. Chem., 282, 3391-3402.
[McCoy 2006] McCoy, J.G.; Bailey, L.J.; Bitto, E.; Bingman, C.A.; Aceti, D.J.; Fox, B.G.; Phillips, G.N. Structure and mechanism of mouse cysteine dioxygenase (2006), Proc. Natl. Acad. Sci. USA, 103, 3084-3089.
[Simmons 2006b] Simmons, C.R.; Hirschberger, L.L.; Machi, M.S.; Stipanuk, M.H. Expression, purification, and kinetic characterization of recombinant rat cysteine dioxygenase, a non-heme metalloenzyme necessary for regulation of cellular cysteine levels (2006), Protein Expr. Purif., 47, 74-81.
[Dominy 2007] Dominy, J.E.; Hwang, J.; Stipanuk, M.H. Overexpression of cysteine dioxygenase reduces intracellular cysteine and glutathione pools in HepG2/C3A cells (2007), Am. J. Physiol. Endocrinol. Metab., 293, E62-E69.
[Oien 2007] Oien, D.B.; Moskovitz, J. Ablation of the mammalian methionine sulfoxide reductase A affects the expression level of cysteine dioxygenase (2007), Biochem. Biophys. Res. Commun., 352, 556-559.
[Ueki 2009] Ueki, I.; Stipanuk, M.H. 3T3-L1 adipocytes and rat adipose tissue have a high capacity for taurine synthesis by the cysteine dioxygenase/cysteinesulfinate decarboxylase and cysteamine dioxygenase pathways (2009), J. Nutr., 139, 207-214.
[Stipanuk 2009] Stipanuk, M.H.; Ueki, I.; Dominy, J.E.; Simmons, C.R.; Hirschberger, L.L. Cysteine dioxygenase: a robust system for regulation of cellular cysteine levels (2009), Amino Acids, 37, 55-63.
[Honjoh 2009] Honjoh, K.I.; Matsuura, K.; Machida, T.; Nishi, K.; Nakao, M.; Yano, T.; Miyamoto, T.; Iio, M. Enhancement of menadione stress tolerance in yeast by accumulation of hypotaurine and taurine: co-expression of cDNA clones, from Cyprinus carpio, for cysteine dioxygenase and cysteine sulfinate decarboxylase in Saccharomyces cerevisiae (2009), Amino Acids, 38, 1173-1183.
[de Visser 2009] de Visser, S. Elucidating enzyme mechanism and intrinsic chemical properties of short-lived intermediates in the catalytic cycles of cysteine dioxygenase and taurine/alpha-ketoglutarate dioxygenase (2009), Coord. Chem. Rev., 253, 754-768.
[Kleffmann 2009] Kleffmann, T.; Jongkees, S.A.; Fairweather, G.; Wilbanks, S.M.; Jameson, G.N. Mass-spectrometric characterization of two posttranslational modifications of cysteine dioxygenase (2009), J. Biol. Inorg. Chem., 14, 913-921.
[Kasperova 2011] Kasperova, A.; Kunert, J.; Horynova, M.; Weigl, E.; Sebela, M.; Lenobel, R.; Raska, M. Isolation of recombinant cysteine dioxygenase protein from Trichophyton mentagrophytes (2011), Mycoses, 54, e456-462.
[Crawford 2011] Crawford, J.A.; Li, W.; Pierce, B.S. Single turnover of substrate-bound ferric cysteine dioxygenase with superoxide anion: enzymatic reactivation, product formation, and a transient intermediate (2011), Biochemistry, 50, 10241-10253.
[Blaesi 2013] Blaesi, E.J.; Gardner, J.D.; Fox, B.G.; Brunold, T.C. Spectroscopic and computational characterization of the NO adduct of substrate-bound Fe(II) cysteine dioxygenase: insights into the mechanism of O2 activation (2013), Biochemistry, 52, 6040-6051.
[Driggers 2013] Driggers, C.M.; Cooley, R.B.; Sankaran, B.; Hirschberger, L.L.; Stipanuk, M.H.; Karplus, P.A. Cysteine dioxygenase structures from pH 4 to 9: consistent Cys-persulfenate formation at intermediate pH and a Cys-bound enzyme at higher pH (2013), J. Mol. Biol., 425, 3121-3136.
[Kasperova 2013] Kasperova, A.; Kunert, J.; Raska, M. The possible role of dermatophyte cysteine dioxygenase in keratin degradation (2013), Med. Mycol., 51, 449-454.
[Arjune 2015] Arjune, S.; Schwarz, G.; Belaidi, A.A. Involvement of the Cys-Tyr cofactor on iron binding in the active site of human cysteine dioxygenase (2015), Amino Acids, 47, 55-63 .
[Wenning 2015] Wenning, L.; Stoeveken, N.; Wuebbeler, J.H.; Steinbuechel, A. Substrate and cofactor range differences of two cysteine dioxygenases from Ralstonia eutropha H16 (2015), Appl. Environ. Microbiol., 82, 910-921 .
[Davies 2014] Davies, C.G.; Fellner, M.; Tchesnokov, E.P.; Wilbanks, S.M.; Jameson, G.N. The Cys-Tyr cross-link of cysteine dioxygenase changes the optimal pH of the reaction without a structural change (2014), Biochemistry, 53, 7961-7968 .
[Pietra 2017] Pietra, F. On the dynamical behavior of the cysteine dioxygenase-L-cysteine complex in the presence of free dioxygen and L-cysteine (2017), Chem. Biodivers., 14, e1700290 .
[Tchesnokov 2016] Tchesnokov, E.P.; Faponle, A.S.; Davies, C.G.; Quesne, M.G.; Turner, R.; Fellner, M.; Souness, R.J.; Wilbanks, S.M.; de Visser, S.P.; Jameson, G.N. An iron-oxygen intermediate formed during the catalytic cycle of cysteine dioxygenase (2016), Chem. Commun. (Camb.), 52, 8814-8817 .
[Sallmann 2015] Sallmann, M.; Kumar, S.; Chernev, P.; Nehrkorn, J.; Schnegg, A.; Kumar, D.; Dau, H.; Limberg, C.; de Visser, S.P. Structure and mechanism leading to formation of the cysteine sulfinate product complex of a biomimetic cysteine dioxygenase model (2015), Chemistry, 21, 7470-7479 .
[Driggers 2016] Driggers, C.M.; Kean, K.M.; Hirschberger, L.L.; Cooley, R.B.; Stipanuk, M.H.; Karplus, P.A. Structure-based insights into the role of the Cys-Tyr crosslink and inhibitor recognition by mammalian cysteine dioxygenase (2016), J. Mol. Biol., 428, 3999-4012 .
[Pierce 2015] Pierce, B.S.; Subedi, B.P.; Sardar, S.; Crowell, J.K. The ''Gln-Type'' thiol dioxygenase from Azotobacter vinelandii is a 3-mercaptopropionic acid dioxygenase (2015), Biochemistry, 54, 7477-7490 .
[Fellner 2016] Fellner, M.; Aloi, S.; Tchesnokov, E.P.; Wilbanks, S.M.; Jameson, G.N. Substrate and pH-dependent kinetic profile of 3-mercaptopropionate dioxygenase from Pseudomonas aeruginosa (2016), Biochemistry, 55, 1362-1371 .
[Tchesnokov 2015] Tchesnokov, E.P.; Fellner, M.; Siakkou, E.; Kleffmann, T.; Martin, L.W.; Aloi, S.; Lamont, I.L.; Wilbanks, S.M.; Jameson, G.N. The cysteine dioxygenase homologue from Pseudomonas aeruginosa is a 3-mercaptopropionate dioxygenase (2015), J. Biol. Chem., 290, 24424-24437 .
[White 2017] White, M.D.; Klecker, M.; Hopkinson, R.J.; Weits, D.A.; Mueller, C.; Naumann, C.; O'Neill, R.; Wickens, J.; Yang, J.; Brooks-Bartlett, J.C.; Garman, E.F.; Grossmann, T.N.; Dissmeyer, N.; Flashman, E. Plant cysteine oxidases are dioxygenases that directly enable arginyl transferase-catalysed arginylation of N-end rule targets (2017), Nat. Commun., 8, 14690 .
[Li 2019] Li, J.; Koto, T.; Davis, I.; Liu, A. Probing the Cys-Tyr cofactor biogenesis in cysteine dioxygenase by the genetic incorporation of fluorotyrosine (2019), Biochemistry, 58, 2218-2227 .
[Forbes 2020] Forbes, D.L.; Meneely, K.M.; Chilton, A.S.; Lamb, A.L.; Ellis, H.R. The 3-His metal coordination site promotes the coupling of oxygen activation to cysteine oxidation in cysteine dioxygenase (2020), Biochemistry, 59, 2022-2031 .
[Kang 2019] Kang, Y.P.; Torrente, L.; Falzone, A.; Elkins, C.M.; Liu, M.; Asara, J.M.; Dibble, C.C.; DeNicola, G. Correction Cysteine dioxygenase 1 is a metabolic liability for non-small cell lung cancer (2019), eLife, 8, e45572 .
[Asano 2018] Asano, A.; Roman, H.B.; Hirschberger, L.L.; Ushiyama, A.; Nelson, J.L.; Hinchman, M.M.; Stipanuk, M.H.; Travis, A.J. Cysteine dioxygenase is essential for mouse sperm osmoadaptation and male fertility (2018), FEBS J., 285, 1827-1839 .
[Zhao 2019] Zhao, J.; Han, Y.; Ma, X.; Zhou, Y.; Yuan, S.; Shen, Q.; Ye, G.; Liu, H.; Fu, P.; Zhang, G.; Qiao, B.; Liu, A. Cysteine dioxygenase regulates the epithelial morphogenesis of mammary gland via cysteine sulfinic acid (2019), iScience, 13, 173-189 .
[Adams 2020] Adams, M.A.; Shearer, G. Cysteine dioxygenase enzyme activity and gene expression in the dimorphic pathogenic fungus Histoplasma capsulatum is in both the mold and yeast morphotypes and exhibits substantial strain variation (2020), J. Fungi (Basel), 6, 24 .
[Steventon 2018] Steventon, G.B.; Khan, S.; Mitchell, S.C. Comparison of the sulfur-oxygenation of cysteine and S-carboxymethyl-l-cysteine in human hepatic cytosol and the role of cysteine dioxygenase (2018), J. Pharm. Pharmacol., 70, 1069-1077 .
[Li 2018] Li, J.; Griffith, W.P.; Davis, I.; Shin, I.; Wang, J.; Li, F.; Wang, Y.; Wherritt, D.J.; Liu, A. Cleavage of a carbon-fluorine bond by an engineered cysteine dioxygenase (2018), Nat. Chem. Biol., 14, 853-860 .
[Puerta 2019] Puerta, M.; Perata, P.; Hopkinson, R.; Flashman, E.; Licausi, F.; Ratcliffe, P. Conserved N-terminal cysteine dioxygenases transduce responses to hypoxia in animals and plants (2019), Science, 364, 65-69 .